G3BP2-USP10, deubiquitinase complex
Organism: Homo sapiens
Complex Portal accession: CPX-26723
Also called: Stress granule assembly-inhibition complex
Assembly: Heterodimer

Deubiquitinase complex with a key role in the ribosome-associated quality control (RQC) pathway. USP10 plays a key role in regulating the ubiquitylation of the ribosomal proteins RPS2 (P15880) and RPS3 (P23396), with prolonged ubiquitylation of RPS2/RPS3 driving the selective degradation of 40S ribosomal proteins through a pathway that is independent of canonical autophagy. The complex also plays a role in stress granule (SG) regulation. Complex suppresses SG formation, and can impair stress recovery, increasing apoptosis and exacerbating disease. USP10 acts as a negative regulator of stress-granule assembly by lowering G3BP2 valence, thereby preventing G3BP2 from undergoing liquid-liquid phase separation (LLPS) and forming stress granules. The USP10-G3BP2 interaction is thought to inhibit apoptosis under stress conditions, including in prostate cancer. USP10 deubiquitinates and stabilizes G3BP2, which suppresses TP53 (P04637) activity and consequently promotes the AR (P10275) signalling pathway.

Properties: USP10 and CAPRIN1 (Q14444) bind the same hydrophobic pocket on G3BP2's NTF2-like domain in a mutually exclusive manner, exerting opposing effects on stress granules: USP10 uses a Phe-Gly-Asp-Phe motif to bind G3BP2 and suppress SG formation, whereas the CAPRIN1-G3BP2 complex (CPX-18979) promotes SG assembly, forming a “yin-and-yang” regulatory pair. CAPRIN1 promotes SG assembly through its C-terminal RNA-binding domain, which scaffolds and enhances RNA recruitment to the SG complex. In contrast, USP10 lacks an RNA-binding domain and functions as a cap on G3BPs, blocking additional RNA engagement and thereby inhibiting SG formation.

Gene Ontology: deubiquitinase activity (GO:0101005); protein deubiquitination (GO:0016579); negative regulation of stress granule assembly (GO:0062030); cytoplasm (GO:0005737)

Components:
- USP10 (Ubiquitin carboxyl-terminal hydrolase 10, UniProt Q14694), 1 copy
- G3BP2 (Ras GTPase-activating protein-binding protein 2, UniProt Q9UN86), 1 copy

Disease: Prostate cancer [MONDO:0008315]: A primary or metastatic malignant tumour involving the prostate gland. The vast majority are carcinomas.
EC: 3.4.19.12, 3.6.4.13, 3.6.4.12
Rhea reactions: RHEA:13065
hu.MAP: huMAP3_02784.1
Evidence: physical interaction evidence used in manual assertion (ECO:0000353); intact:EBI-26877886
References: PMID 27022092, PMID 38492217, PMID 34901782, PMID 36279435, PMID 17210633, PMID 23279204, PMID 29378906, PMID 33495715